Transferred to 1.4.2.3
EC 1.4.3.24
Class: Oxidoreductases > Acting on the CH-NH2 group of donors > With oxygen as acceptor

Comment:
- Transferred entry: pseudooxynicotine oxidase, now classified as EC 1.4.2.3, pseudooxynicotine dehydrogenase

History:
- EC 1.4.3.24 created 2012, deleted 2022
